MNXR205751: reaction in the MetaNetX namespace

Reaction: 5-Oxoprolyl-Peptide (MNXM1563747) + NH4(+) (MNXM729302) = L-Glutaminyl-Peptide (MNXM1563790) + H(+) (MNXM1)
Mass and charge balanced.
Compounds:
- 5-Oxoprolyl-Peptide (MNXM1563747; vmhM:M01128), C9H11N3O5*2, charge 0, SMILES [*][C@H](NC(=O)[C@H]([*])NC(=O)[C@@H]1CCC(=O)N1)C(=O)O
- NH4(+) (MNXM729302; chebi:28938), H4N, charge 1, SMILES [H][N+]([H])([H])[H]
- L-Glutaminyl-Peptide (MNXM1563790; vmhM:M02375), C9H14N4O5*2, charge 0, SMILES [*][C@H](NC(=O)[C@H]([*])NC(=O)[C@@H](N)CCC(N)=O)C(=O)O
- H(+) (MNXM1; mnx:PROTON), H, charge 1, SMILES [H+]

The same reaction in each source database:
- VMH HMR_9543: h + L-Glutaminyl-Peptide => Ammonium + 5-Oxoprolyl-Peptide
